Top enriched network associated with BCa progression
Differentiating progressive from nonprogressive T1 bladder cancer by gene expression profiling: Applying RNA-sequencing analysis on archived specimens. Xuanhui Sharron Lin, et al. Urol Oncol. ;32(3):327-336. PMC4446054, F3

The top enriched network associated with BCa progression. Map was created by Ingenuity Pathway Analysis (IPA) software. Red icons depict genes up-regulated and green icons depict gene down-regulated. Lines report interactions between proteins.

Text mining of the figure suggests these Homo sapiens genes: RPS23, RB1, HDAC5, CAMK2N1, CCND1, PTEN, UBE2D3, RCAN1, IGFBP5, BIRC2, MDK, CYLD, IAPP, APP, F3, VEGFA, ANXA1, ITGA2
